Regulation of the L-arabinose operon of Escherichia coli. (SBML model, repository sybila/biodivine-boolean-models)

Publication: PMID 28639170

The lactose operon in Escherichia coli was the first known gene regulatory network, and it is frequently used as a prototype for new modeling paradigms. Historically, many of these modeling frameworks use differential equations. More recently, Stigler and Veliz-Cuba proposed a Boolean network model that captures the bistability of the system and all of the biological steady states. In this paper, we model the wellknown arabinose operon in E. coli with a Boolean network. This has several complex features not found in the lac operon, such as a protein that is both an activator and repressor, a DNA looping mechanism for gene repression, and the lack of inducer exclusion by glucose. For 11 out of 12 choices of initial conditions, we use computational algebra and Sage to verify that the state space contains a single fixed point that correctly matches the biology. The final initial condition, medium levels of arabinose and no glucose, successfully predicts the system’s bistability. Finally, we compare the state space under synchronous and asynchronous update, and see that the former has several artificial cycles that go away under a general asynchronous update.

Compartments: extracellular; cytosol

Species
- Ara- [extracellular]: symbol S_2; fixed. AraC protein (unbound to arabinose)
- Ge [extracellular]: symbol S_4; fixed. extracellular glucose
- Aem [extracellular]: symbol S_5; fixed. extracellular arabinose (at least medium levels)
- Ae [extracellular]: symbol S_11; fixed. extracellular arabinose (high levels)
- E [cytosol]: symbol S_1; initial 0; levels 0-1. enzymes AraA, AraB, and AraD, coded for by the structural genes
- MS [cytosol]: symbol S_3; initial 0; levels 0-1. mRNA of the structural genes (araBAD)
- L [cytosol]: symbol S_6; initial 0; levels 0-1. DNA loop
- Ara+ [cytosol]: symbol S_7; initial 0; levels 0-1. arabinose-bound AraC protein
- T [cytosol]: symbol S_8; initial 0; levels 0-1. transport proteins, coded for by the transport genes
- Am [cytosol]: symbol S_9; initial 0; levels 0-1. intracellular arabinose (medium levels)
- A [cytosol]: symbol S_10; initial 0; levels 0-1. intracellular arabinose (high levels)
- MT [cytosol]: symbol S_12; initial 0; levels 0-1. mRNA of the transport genes (araEFGH)
- C [cytosol]: symbol S_13; initial 0; levels 0-1. cAMP-CAP protein complex

Logical rules
- E [cytosol]: level 1 if S_3 = 1; otherwise 0
   inputs: MS [cytosol] (activates)
   MS activates E.
- MS [cytosol]: level 1 if S_7 = 1 and S_13 = 1; otherwise 0
   inputs: L [cytosol] (inhibits), Ara+ [cytosol] (activates), C [cytosol] (activates)
   Ara+ in conjunction with C activates MS. L inhibits MS and is dominant over Ara+.
- L [cytosol]: level 1 if S_2 = 1 and not (S_7 = 1); otherwise 0
   inputs: Ara- [extracellular] (activates), Ara+ [cytosol] (inhibits)
   Ara- activates L. Ara+ inhibits L and is dominant to Ara-.
- Ara+ [cytosol]: level 1 if S_2 = 1 and (S_10 = 1 or S_9 = 1); otherwise 0
   inputs: A [cytosol] (activates), Ara- [extracellular] (activates), Am [cytosol] (activates)
   Ara- in conjunction with A or Am activates Ara+.
- T [cytosol]: level 1 if S_12 = 1; otherwise 0
   inputs: MT [cytosol] (activates)
   MT activates T.
- Am [cytosol]: level 1 if S_5 = 1 and S_8 = 1 or S_11 = 1; otherwise 0
   inputs: Aem [extracellular] (activates), Ae [extracellular] (activates), T [cytosol] (activates)
   Ae activates Am. Aem in conjunction with T activates Am.
- A [cytosol]: level 1 if S_11 = 1 and S_8 = 1; otherwise 0
   inputs: Ae [extracellular] (activates), T [cytosol] (activates)
   Ae in conjunction with T activates A.
- MT [cytosol]: level 1 if S_7 = 1 and S_13 = 1; otherwise 0
   inputs: Ara+ [cytosol] (activates), C [cytosol] (activates)
   Ara+ in conjunction with C activates MT.
- C [cytosol]: level 1 if not (S_4 = 1); otherwise 0
   inputs: Ge [extracellular] (inhibits)
   Ge inhibits C.